MNXR192353: R06673

Reaction: Prekinamycin = Stealthin C
Not balanced or not checked.

The same reaction in each source database:
- ModelSEED rxn04508 (R06673): Stealthin C = Prekinamycin
